Reaction: ATP + L-Fd4CMP <-> ADP + L-Fd4CDP (SABIO-RK)

Homo sapiens: UMP/CMP kinase (EC 2.7.4.14), CMPK1 (P30085). Source: Characterization of human UMP/CMP kinase and its phosphorylation of D- and L-form deoxycytidine analogue monophosphates (PMID 11912132).
  L-Fd4CMP + ATP => L-Fd4CDP + ADP; rate law Michaelis-Menten; recombinant; pH 7.5, 37 °C; concentration(L-Fd4CMP) 0 to 0.005 M, Vmax 4.95e-05 ± 1.1e-05 mol s^-1 g^-1, concentration(ATP) 0.001 M, Km(L-Fd4CMP) 0.000228 ± 6.8e-05 M